NADPH oxidase, cytosolic subcomplex
Homo sapiens, CORUM

Under unstimulated conditions, the multidomain regulatory subunits, NCF1, NCF2 and NCF4, exist in the cytosol as a complex. Upon stimulation, NCF1 (p47phox) undergoes phosphorylation, and the entire complex subsequently translocates to the membrane and associates with cyt b558 (CYBA and CYBB) to form the active oxidase

Synonyms: NCF1-NCF2-NCF4 comnplex
Functions: cytoplasm
Cell line: vascular smooth muscle cells
Purification: coimmunoprecipitation
Reference: PMID 12065324

Subunits (3):
- NCF4 (neutrophil cytosolic factor 4): Neutrophil cytosol factor 4
- NCF2 (neutrophil cytosolic factor 2): Neutrophil cytosol factor 2
- NCF1 (neutrophil cytosolic factor 1): Neutrophil cytosol factor 1
